Pathway figure: Central metabolism controls transcription of a virulence gene regulator in Vibrio cholerae
Paper: Central metabolism controls transcription of a virulence gene regulator in Vibrio cholerae. Yusuke Minato, et al. Microbiology. 2013 Apr;159(Pt 4):792-802. PMC3709826, Fig. 5

Caption: Current model for the interaction between central metabolism, TolC and virulence gene expression in V. cholerae. ToxT is a direct activator for the CT gene and TCP genes (). The lack of respiration activity (NQR) and the outer-membrane protein TolC diminish TCA cycle activities. Diminished TCA cycle activities and addition of certain amino acids (NRES) increase acetyl-CoA flux through the PTA-ACK pathway. Such a change in metabolic flux results in the excretion of acetate into the external medium, which positively corresponds to increased toxT transcription. We propose that increased levels of acetyl-CoA (acCoA) activate toxT transcription either directly or indirectly. A recent study also showed the indirect repression of TCA cycle gene expression by ToxT (), suggesting the existence of a feedback loop between central metabolism and ToxT. The structure of TolC was adopted from . AcP, acetyl phosphate.
